An enzyme

[Reaction]
  ATP + an [amino-group carrier protein]-C-terminal-L-glutamate + L-2-aminoadipate = ADP + phosphate + an [amino-group carrier protein]-C-terminal-[N-(1,4-dicarboxybutyl)-L-glutamine]

[Reactions in KEGG]
  L-2-Aminoadipate + alpha-Aminoadipate carrier protein LysW + ATP <=> LysW-gamma-L-alpha-aminoadipate + ADP + Orthophosphate (R09775)

[Substrates]
  ATP; [amino-group carrier protein]-C-terminal-L-glutamate; L-2-aminoadipate

[Products]
  ADP; phosphate; [amino-group carrier protein]-C-terminal-[N-(1,4-dicarboxybutyl)-L-glutamine]

[Pathways]
  Lysine biosynthesis (map00300)
  Metabolic pathways (map01100)

Name of this enzyme: [amino-group carrier protein]---L-2-aminoadipate ligase
EC 6.3.2.43
Class: Ligases > Forming carbon-nitrogen bonds > Acid-D-amino-acid ligases (peptide synthases)
Systematic name: [amino-group carrier protein]-C-terminal-L-glutamate:L-2-aminoadipate ligase (ADP-forming)
Also called: alpha-aminoadipate-lysW ligase; lysX (gene name); LysX (ambiguous); AAA---LysW ligase; [lysine-biosynthesis-protein LysW]-C-terminal-L-glutamate:L-2-aminoadipate ligase (ADP-forming); [lysine-biosynthesis-protein LysW]---L-2-aminoadipate ligase

[Comment]
  The enzymes from the thermophilic bacterium Thermus thermophilus and the thermophilic archaea Sulfolobus acidocaldarius and Sulfolobus tokodaii protect the amino group of L-2-aminoadipate by conjugation to the carrier protein LysW. This reaction is part of the lysine biosynthesis pathway in these organisms.

[Orthologs]
  [lysine-biosynthesis-protein LysW]---L-2-aminoadipate ligase (lysX, K05827)
  alpha-aminoadipate-LysW ligase/glutamate-LysW ligase (K25032)

[History]
  EC 6.3.2.43 created 2014, modified 2019

[References]
  Vassylyeva MN et al. Cloning, expression, purification, crystallization and initial crystallographic analysis of the lysine-biosynthesis LysX protein from Thermus thermophilus HB8. Acta Crystallogr D Biol Crystallogr 59:1651-2 (2003) PMID:12925802
  Horie A et al. Discovery of proteinaceous N-modification in lysine biosynthesis of Thermus thermophilus. Nat Chem Biol 5:673-9 (2009) PMID:19620981
  Ouchi T et al. Lysine and arginine biosyntheses mediated by a common carrier protein in Sulfolobus. Nat Chem Biol 9:277-83 (2013) PMID:23434852
